LIN54 (lin-54 homolog (C. elegans))
Signalling relations curated in SPIKE. Organism: Homo sapiens.

Interacts with: RBL2 (IP) [PMID 19725879]; MYBL2 (IP) [PMID 19725879]